azelnidipine
Rattus norvegicus, Comparative Toxicogenomics Database, MeSH C061679

Effects on cell and tissue processes:
- [olmesartan co-treated with azelnidipine] results in decreased response to oxidative stress, in Aorta (PMID 21273789)
- [olmesartan co-treated with azelnidipine] results in decreased response to oxidative stress, in Kidney Glomerulus (PMID 21273789)
